Schematic of the mevalonate (MVA) pathway and overview of the computational pharmacogenomics workflow
Computational pharmacogenomic screen identifies drugs that potentiate the anti-breast cancer activity of statins. Jenna E. van Leeuwen, et al. Nat Commun. 2022;13:6323. PMC9592602, F1

a In response to fluvastatin treatment (labeled with 1), MVA pathway end-product levels decrease, triggering an SREBP-mediated feedback response that activates MVA pathway-associated gene expression to restore cholesterol and other non-sterol end-products. Dipyridamole (DP) (labeled with 2) blocks the SREBP-mediated feedback response, thereby potentiating fluvastatin-induced cancer cell death. b An overview of the computational pharmacogenomics workflow, MVA-DNF, was used to identify the top 19 compounds and visualized as a compound network. MVA-DNF combines drug structure, drug-induced gene perturbation datasets restricted to six MVA pathway-specific genes, and drug sensitivity. Permutation specificity testing was performed to select compounds that have a degree of specificity to the MVA pathway and dipyridamole. Statistical significance of compounds similar to dipyridamole was assessed by comparing to 999 networks generated from random selection of six genes within the drug perturbation layer. A network representation of dipyridamole and the top 19 statistically-significant (p-value <0.05) compounds are shown. Each node represents a compound, and edges connect compounds based on a statistical significance cutoff of p-value <0.05. Blue nodes and orange edges represent the compounds connected to dipyridamole, and edge thickness represents the associated p-value between the compounds. c Radar plot of the top 19 compounds (p-value <0.05), where the contribution of each individual layer of the MVA-DNF (drug structure, perturbation, and sensitivity) is depicted. The radar plot was generated by comparing the score of DP and the top hit compound, across the affinity matrices of the perturbation, structure, and sensitivity layers. The percent contribution of each layer is shown from the center (0%) to the outer edges (100%).
